CM_PM12648679_MB2::Protein_phosphorylation_hyperbolic (Virtual Cell model, repository virtualcell/vcdb)

cloned from 'CM_PM12648679_MB2::Protein_phosphorylation_hyperbolic' owned by user shreyasinha28
cloned from 'CM_PM12648679_MB2::Protein_phosphorylation_hyperbolic' owned by user ModelBrick
cloned from 'Tyson_2003_1b' owned by user mblinov


Species
- R: initial 1
- RP: initial 0
- S: initial t

Reactions
1. R_phosphorylation: R => RP
   modifier: S (raises the rate)
   rate = (kf_R_phos * R * S)
   in c0
2. R_dephosphorylation: RP => R
   rate = (kf_phosp * RP)
   in c0

Parameters
kf_R_phos = 1 s-1.uM-1; kf_phosp = 1 s-1